Enzyme class EC 1.6.5.-: Oxidoreductases > Acting on NADH or NADPH > With a quinone or similar compound as acceptor

Members:

- EC 1.6.5.1: Deleted entry
- EC 1.6.5.2: NAD(P)H dehydrogenase (quinone). (1) a quinone + NADH + H(+) = a quinol + NAD(+). (2) a quinone + NADPH + H(+) = a quinol + NADP(+)
- EC 1.6.5.3: Transferred entry: 7.1.1.2 (NADH:ubiquinone reductase (H(+)-translocating))
- EC 1.6.5.4: monodehydroascorbate reductase (NADH). 2 monodehydro-L-ascorbate radical + NADH + H(+) = 2 L-ascorbate + NAD(+)
- EC 1.6.5.5: NADPH:quinone reductase. 2 a quinone + NADPH + H(+) = 2 a 1,4-benzosemiquinone + NADP(+)
- EC 1.6.5.6: p-benzoquinone reductase (NADPH). 1,4-benzoquinone + NADPH + H(+) = hydroquinone + NADP(+)
- EC 1.6.5.7: 2-hydroxy-1,4-benzoquinone reductase. 2-hydroxy-1,4-benzoquinone + NADH + 2 H(+) = benzene-1,2,4-triol + NAD(+)
- EC 1.6.5.8: Transferred entry: 7.2.1.1 (NADH:ubiquinone reductase (Na(+)-transporting))
- EC 1.6.5.9: NADH:ubiquinone reductase (non-electrogenic). a quinone + NADH + H(+) = a quinol + NAD(+)
- EC 1.6.5.10: NADPH dehydrogenase (quinone). a quinone + NADPH + H(+) = a quinol + NADP(+)
- EC 1.6.5.11: Transferred entry: 1.6.5.9 (NADH:ubiquinone reductase (non-electrogenic))
- EC 1.6.5.12: demethylphylloquinone reductase. demethylphylloquinone + NADPH + H(+) = demethylphylloquinol + NADP(+)
